ERCC6 (excision repair cross-complementing rodent repair deficiency, complementation group 6)
Signalling relations curated in SPIKE. Organism: Homo sapiens.

- Upstream: ATM regulates (effect not stated) ERCC6 by phosphorylation [Matsuoka 2007, PMID 17525332]
- Upstream: CSA-DDB1-CUL4A  inhibits (-) ERCC6 by ubiquitination [Auclair 2009, PMID 19440044]
- Upstream: HIF-1 activates (+) ERCC6 by transcription regulation [Filippi 2008, PMID 18784753]
- Upstream: Transcription arrest activates (+) ERCC6 [Auclair 2009, PMID 19440044]
- Upstream: CSA inhibits (-) ERCC6 by ubiquitination [Nardo 2009, PMID 19329487]
- Upstream: ABL1 regulates (effect not stated) ERCC6 by phosphorylation [Colicelli 2010, PMID 20841568] [Imam 2007, PMID 17626041]
- Downstream: ERCC6 activates (+) Nucleosome by mrna stability, acting on H4C15 [Newman 2006, PMID 16772382]
- Downstream: ERCC6 inhibits (-) TP53 by physical interaction. Turogh competing with the eo300 coactivator of p53 on the same site of interaction [Frontini 2009, PMID 19221478] [Filippi 2008, PMID 18784753]
- Downstream: ERCC6 activates (+) XAB2 by physical interaction [Nakatsu 2000, PMID 10944529]
- Downstream: ERCC6 activates (+) ABL1 by physical interaction [Imam 2007, PMID 17626041] [Colicelli 2010, PMID 20841568]
- Downstream: ERCC6 activates (+) MAPK8 [Fritz 2006, PMID 16319174]
- Interacts with: POLR2A (Y2H) [PMID 17145710]; RNF11 (Y2H) [PMID 15231748]; ERCC8 (IP) [PMID 7664335]; XAB2 (Y2H) [PMID 10944529, 17145710]; ERCC5 (IP) [PMID 8652557, 16713569]; TP53 (IP) [PMID 16713569]